Elongator complex
Organism: Saccharomyces cerevisiae S288C
Source: CYC2008 curated catalogue

Subunits:
1. ELP2
2. ELP3
3. ELP4
4. ELP6
5. IKI1
6. IKI3

Method: Affinity Capture-MS
References: PMID 11689709